# Aprindine hydrochloride (JP19/USAN)
KEGG drug D01326
Also called: Aspenon (TN)

## Properties
* Formula: C22H30N2. HCl
* Exact mass: 358.2176
* Mol weight: 358.95

## Efficacy
* Antiarrhythmic, Sodium channel blocker

## Targets
* SCN1A
* SCN2A
* SCN3A
* SCN4A
* SCN5A
* SCN8A
* SCN9A
* SCN10A
* SCN11A

## Pathways of the targets
* Adrenergic signaling in cardiomyocytes (hsa04261)
* Dopaminergic synapse (hsa04728)

## Metabolism
* Enzyme: CYP2D6

## Class
* Cardiovascular agent
* DG01653  Antiarrhythmics
* DG01652  Class I antiarrhythmic agent
* DG01651  Class Ib antiarrhythmic agent
* Metabolizing enzyme substrate
* DG01644  CYP2D6 substrate

## Classification
* Anatomical Therapeutic Chemical (ATC) classification > C CARDIOVASCULAR SYSTEM > C01 CARDIAC THERAPY > C01B ANTIARRHYTHMICS, CLASS I AND III > C01BB Antiarrhythmics, class Ib > C01BB04 Aprindine
* Therapeutic category of drugs in Japan > 2  Agents affecting individual organs > 21  Cardiovascular agents > 212  Antiarrhythmic agents > 2129  Others
* Drug groups > Cardiovascular agent > DG01653  Antiarrhythmics > DG01652  Class I antiarrhythmic agent > DG01651  Class Ib antiarrhythmic agent > DG00199  Aprindine
* Drug groups > Metabolizing enzyme substrate > DG01644  CYP2D6 substrate > DG00199  Aprindine
* Target-based classification of drugs > Ion channels > Voltage-gated ion channels > Sodium channels > SCN1A
* Target-based classification of drugs > Ion channels > Voltage-gated ion channels > Sodium channels > SCN2A
* Target-based classification of drugs > Ion channels > Voltage-gated ion channels > Sodium channels > SCN3A
* Target-based classification of drugs > Ion channels > Voltage-gated ion channels > Sodium channels > SCN4A
* Target-based classification of drugs > Ion channels > Voltage-gated ion channels > Sodium channels > SCN5A
* Target-based classification of drugs > Ion channels > Voltage-gated ion channels > Sodium channels > SCN8A
* Target-based classification of drugs > Ion channels > Voltage-gated ion channels > Sodium channels > SCN9A
* Target-based classification of drugs > Ion channels > Voltage-gated ion channels > Sodium channels > SCN10A
* Target-based classification of drugs > Ion channels > Voltage-gated ion channels > Sodium channels > SCN11A
* Drugs listed in the Japanese Pharmacopoeia > Chemicals
* Drug metabolizing enzymes and transporters [br08309.html] > Drug metabolizing enzymes

## Comment
* Therapeutic category: 2129
* ATC code: C01BB04
* Chemical structure group: DG00199
* Product (DG00199): D01326<JP>

## Cross-references
* CAS: 33237-74-0
* PubChem: 7848389
* ChEBI: 31229
* LigandBox: D01326
* J-GLOBAL: J245.500E
